Cholic Acid (part 1 of 2)
Mesocricetus auratus, Comparative Toxicogenomics Database, MeSH D019826

Interactions in context:
- [Coconut Oil co-treated with Cholesterol, Dietary co-treated with Cholic Acid] results in decreased activity of CAT protein (PMID 25381951)
- geraniol inhibits the reaction [[Coconut Oil co-treated with Cholesterol, Dietary co-treated with Cholic Acid] results in decreased activity of CAT protein] (PMID 25381951)
- [Coconut Oil co-treated with Cholesterol, Dietary co-treated with Cholic Acid] results in increased expression of CRP protein (PMID 25218494, 26004525)
- geraniol inhibits the reaction [[Coconut Oil co-treated with Cholesterol, Dietary co-treated with Cholic Acid] results in increased expression of CRP protein] (PMID 25218494, 26004525)
- [Coconut Oil co-treated with Cholesterol, Dietary co-treated with Cholic Acid] results in decreased activity of GSR protein (PMID 25381951)
- geraniol inhibits the reaction [[Coconut Oil co-treated with Cholesterol, Dietary co-treated with Cholic Acid] results in decreased activity of GSR protein] (PMID 25381951)
- [Coconut Oil co-treated with Cholesterol, Dietary co-treated with Cholic Acid] results in increased activity of HMGCR protein (PMID 25218494)
- geraniol inhibits the reaction [[Coconut Oil co-treated with Cholesterol, Dietary co-treated with Cholic Acid] results in increased activity of HMGCR protein] (PMID 25218494)
- [Coconut Oil co-treated with Cholesterol, Dietary co-treated with Cholic Acid] results in decreased activity of LCAT protein (PMID 25218494)
- geraniol inhibits the reaction [[Coconut Oil co-treated with Cholesterol, Dietary co-treated with Cholic Acid] results in decreased activity of LCAT protein] (PMID 25218494)
- [Coconut Oil co-treated with Cholesterol, Dietary co-treated with Cholic Acid] results in decreased activity of LPL protein (PMID 25218494)
- geraniol inhibits the reaction [[Coconut Oil co-treated with Cholesterol, Dietary co-treated with Cholic Acid] results in decreased activity of LPL protein] (PMID 25218494)
- [Coconut Oil co-treated with Cholesterol, Dietary co-treated with Cholic Acid] results in decreased expression of NFE2L2 protein (PMID 25381951)
- geraniol inhibits the reaction [[Coconut Oil co-treated with Cholesterol, Dietary co-treated with Cholic Acid] results in decreased expression of NFE2L2 protein] (PMID 25381951)

Effects on cell and tissue processes:
- [Coconut Oil co-treated with Cholesterol, Dietary co-treated with Cholic Acid] results in decreased cell redox homeostasis, in Liver (PMID 26004525)
- [Coconut Oil co-treated with Cholesterol, Dietary co-treated with Cholic Acid] results in decreased cell redox homeostasis, in Heart (PMID 26004525)
- [Coconut Oil co-treated with Cholesterol, Dietary co-treated with Cholic Acid] results in decreased cell redox homeostasis, in Aorta (PMID 26004525)
- [[Coconut Oil co-treated with Cholesterol, Dietary co-treated with Cholic Acid] results in decreased cell redox homeostasis] which results in decreased abundance of alpha-Tocopherol, in Liver (PMID 26004525)
- [[Coconut Oil co-treated with Cholesterol, Dietary co-treated with Cholic Acid] results in decreased cell redox homeostasis] which results in decreased abundance of alpha-Tocopherol, in Heart (PMID 26004525)
- [[Coconut Oil co-treated with Cholesterol, Dietary co-treated with Cholic Acid] results in decreased cell redox homeostasis] which results in decreased abundance of alpha-Tocopherol, in Aorta (PMID 26004525)
- [[Coconut Oil co-treated with Cholesterol, Dietary co-treated with Cholic Acid] results in decreased cell redox homeostasis] which results in decreased abundance of Ascorbic Acid, in Liver (PMID 26004525)
- [[Coconut Oil co-treated with Cholesterol, Dietary co-treated with Cholic Acid] results in decreased cell redox homeostasis] which results in decreased abundance of Ascorbic Acid, in Heart (PMID 26004525)
- [[Coconut Oil co-treated with Cholesterol, Dietary co-treated with Cholic Acid] results in decreased cell redox homeostasis] which results in decreased abundance of Ascorbic Acid, in Aorta (PMID 26004525)
- [[Coconut Oil co-treated with Cholesterol, Dietary co-treated with Cholic Acid] results in decreased cell redox homeostasis] which results in decreased abundance of Glutathione, in Liver (PMID 26004525)
- [[Coconut Oil co-treated with Cholesterol, Dietary co-treated with Cholic Acid] results in decreased cell redox homeostasis] which results in decreased abundance of Glutathione, in Heart (PMID 26004525)
- [[Coconut Oil co-treated with Cholesterol, Dietary co-treated with Cholic Acid] results in decreased cell redox homeostasis] which results in decreased abundance of Glutathione, in Aorta (PMID 26004525)
- geraniol inhibits the reaction [[Coconut Oil co-treated with Cholesterol, Dietary co-treated with Cholic Acid] results in decreased cell redox homeostasis], in Liver (PMID 26004525)
- geraniol inhibits the reaction [[Coconut Oil co-treated with Cholesterol, Dietary co-treated with Cholic Acid] results in decreased cell redox homeostasis], in Heart (PMID 26004525)
- geraniol inhibits the reaction [[Coconut Oil co-treated with Cholesterol, Dietary co-treated with Cholic Acid] results in decreased cell redox homeostasis], in Aorta (PMID 26004525)
- geraniol inhibits the reaction [[[Coconut Oil co-treated with Cholesterol, Dietary co-treated with Cholic Acid] results in decreased cell redox homeostasis] which results in decreased abundance of alpha-Tocopherol], in Liver (PMID 26004525)
- geraniol inhibits the reaction [[[Coconut Oil co-treated with Cholesterol, Dietary co-treated with Cholic Acid] results in decreased cell redox homeostasis] which results in decreased abundance of alpha-Tocopherol], in Heart (PMID 26004525)
- geraniol inhibits the reaction [[[Coconut Oil co-treated with Cholesterol, Dietary co-treated with Cholic Acid] results in decreased cell redox homeostasis] which results in decreased abundance of alpha-Tocopherol], in Aorta (PMID 26004525)
- geraniol inhibits the reaction [[[Coconut Oil co-treated with Cholesterol, Dietary co-treated with Cholic Acid] results in decreased cell redox homeostasis] which results in decreased abundance of Ascorbic Acid], in Liver (PMID 26004525)
- geraniol inhibits the reaction [[[Coconut Oil co-treated with Cholesterol, Dietary co-treated with Cholic Acid] results in decreased cell redox homeostasis] which results in decreased abundance of Ascorbic Acid], in Heart (PMID 26004525)
- geraniol inhibits the reaction [[[Coconut Oil co-treated with Cholesterol, Dietary co-treated with Cholic Acid] results in decreased cell redox homeostasis] which results in decreased abundance of Ascorbic Acid], in Aorta (PMID 26004525)
- geraniol inhibits the reaction [[[Coconut Oil co-treated with Cholesterol, Dietary co-treated with Cholic Acid] results in decreased cell redox homeostasis] which results in decreased abundance of Glutathione], in Liver (PMID 26004525)
- geraniol inhibits the reaction [[[Coconut Oil co-treated with Cholesterol, Dietary co-treated with Cholic Acid] results in decreased cell redox homeostasis] which results in decreased abundance of Glutathione], in Heart (PMID 26004525)
- geraniol inhibits the reaction [[[Coconut Oil co-treated with Cholesterol, Dietary co-treated with Cholic Acid] results in decreased cell redox homeostasis] which results in decreased abundance of Glutathione], in Aorta (PMID 26004525)
- [Coconut Oil co-treated with Cholesterol, Dietary co-treated with Cholic Acid] results in decreased cholesterol homeostasis, in Plasma (PMID 25218494, 25381951, 26004525)
- [Coconut Oil co-treated with Cholesterol, Dietary co-treated with Cholic Acid] results in decreased cholesterol homeostasis, in Liver (PMID 25218494)
- [Coconut Oil co-treated with Cholesterol, Dietary co-treated with Cholic Acid] results in decreased cholesterol homeostasis, in Heart (PMID 25218494)
- [Coconut Oil co-treated with Cholesterol, Dietary co-treated with Cholic Acid] results in decreased cholesterol homeostasis, in Aorta (PMID 25218494)
- [[Coconut Oil co-treated with Cholesterol, Dietary co-treated with Cholic Acid] results in decreased cholesterol homeostasis] which results in decreased abundance of Cholesterol, HDL, in Plasma (PMID 25381951)
- [[Coconut Oil co-treated with Cholesterol, Dietary co-treated with Cholic Acid] results in decreased cholesterol homeostasis] which results in increased abundance of Cholesterol, in Plasma (PMID 25218494, 26004525)
- [[Coconut Oil co-treated with Cholesterol, Dietary co-treated with Cholic Acid] results in decreased cholesterol homeostasis] which results in increased abundance of Cholesterol, in Liver (PMID 25218494)
- [[Coconut Oil co-treated with Cholesterol, Dietary co-treated with Cholic Acid] results in decreased cholesterol homeostasis] which results in increased abundance of Cholesterol, in Heart (PMID 25218494)
- [[Coconut Oil co-treated with Cholesterol, Dietary co-treated with Cholic Acid] results in decreased cholesterol homeostasis] which results in increased abundance of Cholesterol, in Aorta (PMID 25218494)
- [[Coconut Oil co-treated with Cholesterol, Dietary co-treated with Cholic Acid] results in decreased cholesterol homeostasis] which results in increased abundance of Cholesterol, LDL, in Plasma (PMID 25381951)
- geraniol inhibits the reaction [[Coconut Oil co-treated with Cholesterol, Dietary co-treated with Cholic Acid] results in decreased cholesterol homeostasis], in Plasma (PMID 25218494, 25381951, 26004525)
- geraniol inhibits the reaction [[Coconut Oil co-treated with Cholesterol, Dietary co-treated with Cholic Acid] results in decreased cholesterol homeostasis], in Liver (PMID 25218494)
- geraniol inhibits the reaction [[Coconut Oil co-treated with Cholesterol, Dietary co-treated with Cholic Acid] results in decreased cholesterol homeostasis], in Heart (PMID 25218494)
- geraniol inhibits the reaction [[Coconut Oil co-treated with Cholesterol, Dietary co-treated with Cholic Acid] results in decreased cholesterol homeostasis], in Aorta (PMID 25218494)
- geraniol inhibits the reaction [[[Coconut Oil co-treated with Cholesterol, Dietary co-treated with Cholic Acid] results in decreased cholesterol homeostasis] which results in decreased abundance of Cholesterol, HDL], in Plasma (PMID 25381951)
- geraniol inhibits the reaction [[[Coconut Oil co-treated with Cholesterol, Dietary co-treated with Cholic Acid] results in decreased cholesterol homeostasis] which results in increased abundance of Cholesterol], in Plasma (PMID 25218494, 26004525)
- geraniol inhibits the reaction [[[Coconut Oil co-treated with Cholesterol, Dietary co-treated with Cholic Acid] results in decreased cholesterol homeostasis] which results in increased abundance of Cholesterol], in Liver (PMID 25218494)
- geraniol inhibits the reaction [[[Coconut Oil co-treated with Cholesterol, Dietary co-treated with Cholic Acid] results in decreased cholesterol homeostasis] which results in increased abundance of Cholesterol], in Heart (PMID 25218494)
- geraniol inhibits the reaction [[[Coconut Oil co-treated with Cholesterol, Dietary co-treated with Cholic Acid] results in decreased cholesterol homeostasis] which results in increased abundance of Cholesterol], in Aorta (PMID 25218494)
- geraniol inhibits the reaction [[[Coconut Oil co-treated with Cholesterol, Dietary co-treated with Cholic Acid] results in decreased cholesterol homeostasis] which results in increased abundance of Cholesterol, LDL], in Plasma (PMID 25381951)
- [Coconut Oil co-treated with Cholesterol, Dietary co-treated with Cholic Acid] results in decreased fatty acid homeostasis, in Plasma (PMID 25218494, 26004525)
- [Coconut Oil co-treated with Cholesterol, Dietary co-treated with Cholic Acid] results in decreased fatty acid homeostasis, in Liver (PMID 25218494)
- [Coconut Oil co-treated with Cholesterol, Dietary co-treated with Cholic Acid] results in decreased fatty acid homeostasis, in Heart (PMID 25218494)
- [Coconut Oil co-treated with Cholesterol, Dietary co-treated with Cholic Acid] results in decreased fatty acid homeostasis, in Aorta (PMID 25218494)
- [[Coconut Oil co-treated with Cholesterol, Dietary co-treated with Cholic Acid] results in decreased fatty acid homeostasis] which results in increased abundance of Fatty Acids, Nonesterified, in Plasma (PMID 25218494, 26004525)
- [[Coconut Oil co-treated with Cholesterol, Dietary co-treated with Cholic Acid] results in decreased fatty acid homeostasis] which results in increased abundance of Fatty Acids, Nonesterified, in Liver (PMID 25218494)
- [[Coconut Oil co-treated with Cholesterol, Dietary co-treated with Cholic Acid] results in decreased fatty acid homeostasis] which results in increased abundance of Fatty Acids, Nonesterified, in Heart (PMID 25218494)
- [[Coconut Oil co-treated with Cholesterol, Dietary co-treated with Cholic Acid] results in decreased fatty acid homeostasis] which results in increased abundance of Fatty Acids, Nonesterified, in Aorta (PMID 25218494)
- geraniol inhibits the reaction [[Coconut Oil co-treated with Cholesterol, Dietary co-treated with Cholic Acid] results in decreased fatty acid homeostasis], in Plasma (PMID 25218494, 26004525)
- geraniol inhibits the reaction [[Coconut Oil co-treated with Cholesterol, Dietary co-treated with Cholic Acid] results in decreased fatty acid homeostasis], in Liver (PMID 25218494)
- geraniol inhibits the reaction [[Coconut Oil co-treated with Cholesterol, Dietary co-treated with Cholic Acid] results in decreased fatty acid homeostasis], in Heart (PMID 25218494)
- geraniol inhibits the reaction [[Coconut Oil co-treated with Cholesterol, Dietary co-treated with Cholic Acid] results in decreased fatty acid homeostasis], in Aorta (PMID 25218494)
- geraniol inhibits the reaction [[[Coconut Oil co-treated with Cholesterol, Dietary co-treated with Cholic Acid] results in decreased fatty acid homeostasis] which results in increased abundance of Fatty Acids, Nonesterified], in Plasma (PMID 25218494, 26004525)
- geraniol inhibits the reaction [[[Coconut Oil co-treated with Cholesterol, Dietary co-treated with Cholic Acid] results in decreased fatty acid homeostasis] which results in increased abundance of Fatty Acids, Nonesterified], in Liver (PMID 25218494)
- geraniol inhibits the reaction [[[Coconut Oil co-treated with Cholesterol, Dietary co-treated with Cholic Acid] results in decreased fatty acid homeostasis] which results in increased abundance of Fatty Acids, Nonesterified], in Heart (PMID 25218494)
- geraniol inhibits the reaction [[[Coconut Oil co-treated with Cholesterol, Dietary co-treated with Cholic Acid] results in decreased fatty acid homeostasis] which results in increased abundance of Fatty Acids, Nonesterified], in Aorta (PMID 25218494)
- [Coconut Oil co-treated with Cholesterol, Dietary co-treated with Cholic Acid] results in increased lipid oxidation, in Liver (PMID 25381951, 26004525)
- [Coconut Oil co-treated with Cholesterol, Dietary co-treated with Cholic Acid] results in increased lipid oxidation, in Heart (PMID 25381951, 26004525)
- [Coconut Oil co-treated with Cholesterol, Dietary co-treated with Cholic Acid] results in increased lipid oxidation, in Aorta (PMID 25381951, 26004525)
- [[Coconut Oil co-treated with Cholesterol, Dietary co-treated with Cholic Acid] results in increased lipid oxidation] which results in increased abundance of Lipid Peroxides, in Liver (PMID 25381951)
- [[Coconut Oil co-treated with Cholesterol, Dietary co-treated with Cholic Acid] results in increased lipid oxidation] which results in increased abundance of Lipid Peroxides, in Heart (PMID 25381951)
- [[Coconut Oil co-treated with Cholesterol, Dietary co-treated with Cholic Acid] results in increased lipid oxidation] which results in increased abundance of Lipid Peroxides, in Aorta (PMID 25381951)
- [[Coconut Oil co-treated with Cholesterol, Dietary co-treated with Cholic Acid] results in increased lipid oxidation] which results in increased abundance of Thiobarbituric Acid Reactive Substances, in Liver (PMID 25381951, 26004525)
- [[Coconut Oil co-treated with Cholesterol, Dietary co-treated with Cholic Acid] results in increased lipid oxidation] which results in increased abundance of Thiobarbituric Acid Reactive Substances, in Heart (PMID 25381951, 26004525)
- [[Coconut Oil co-treated with Cholesterol, Dietary co-treated with Cholic Acid] results in increased lipid oxidation] which results in increased abundance of Thiobarbituric Acid Reactive Substances, in Aorta (PMID 25381951, 26004525)
- geraniol inhibits the reaction [[Coconut Oil co-treated with Cholesterol, Dietary co-treated with Cholic Acid] results in increased lipid oxidation], in Liver (PMID 25381951, 26004525)
- geraniol inhibits the reaction [[Coconut Oil co-treated with Cholesterol, Dietary co-treated with Cholic Acid] results in increased lipid oxidation], in Heart (PMID 25381951, 26004525)
- geraniol inhibits the reaction [[Coconut Oil co-treated with Cholesterol, Dietary co-treated with Cholic Acid] results in increased lipid oxidation], in Aorta (PMID 25381951, 26004525)
